SynGO synapse annotation of Myo5b
GO-CAM causal activity model. Organism: Mus musculus.
Rationale: Fig.7: Acute Chemical Genetic Inhibition of MyoVb Abolishes LTP in Hippocampal Slices. 3/11/2017 Pim - I have decided against functionally linking role in RE-localization to the the observed phenomena of AMPAR insertion and spine morphology since not directly shown in paper.. Experimental description: M&M: Hippocampal neuron cultures were prepared from E18 rat embryos co-IPs of endogenous proteins were done from whole rat brains Electrophysiology was done in brain slices from MyoVb Y119G transgenic mice or wild type FVB mice (Charles River) 3/11/2017 Pim -Experiments in Fig.6 are with rat neurons -Experiments in Fig.7 are with mouse neurons

Annotated activities:
1. activity of Myo5b [genetically encoded fluorescent electrophysiology assay, knockout, patch-clamp recording: PMID 18984164]
   part of: modulation of chemical synaptic transmission (occurs in Schaffer collateral - CA1 synapse) [PMID 18984164]

Gene products: Myo5b